# ASIP [90-132 (L89Y)]
Type: peptide

Targets:
- MC1 receptor [MC1R] (antagonist, inverse agonist; pIC50 8.1; human; PMID 11705773, 9058374)
- MC2 receptor [MC2R] (antagonist, inverse agonist; pIC50 7.3; human; PMID 11705773)